leucomalachite green
organism not stated, Comparative Toxicogenomics Database, MeSH C015320

Leucomalachite green results in decreased activity of protein:
- TPO (PMID 9760285)
